4-trimethylammoniobutanal (Homo sapiens): relations recorded in Recon X
The pairs below are inferred automatically from reactions and complexes. Any citations are for those, not for the pair itself.

4-trimethylammoniobutanal is produced from 3-hydroxy-N(6),N(6),N(6)-trimethyl-L-lysine [PMID 627563].
4-trimethylammoniobutanal is used to produce 4-(trimethylammonio)butanoate [PMID 2925663, 8645224, 8786138, 10702312, 30914451].